MAPK1: pathway-derived functional interactions
Reactome functional interaction network. Organism: Homo sapiens.

MAPK1 acts on [activation, catalysis, inhibition, same complex, same reaction, shared input] KSR1.
MAPK1 acts on [activation, catalysis, inhibition, same complex, shared input] BRAF, HRAS, KRAS, NRAS, RAF1, YWHAB.
MAPK1 acts on [activation, catalysis, same complex, same reaction, shared input] ELK1.
MAPK1 acts on [activation, catalysis, same reaction] FOS.
MAPK1 acts on [activation, catalysis] CEBPB, FRS2, RPS6KA1, RPS6KA3, RPS6KA5, RUNX2.
MAPK1 acts on [activation, same complex, shared input] CAPN2, PTK2.
MAPK1 acts on [activation, same reaction] PXN, STAT3.
MAPK1 acts on [activation] ATF2, BAD, BCL2L1, CDK2, CDKN1B, CREB1, EGF, EGFR, NCOR2, NFKB1, NFKBIA, NR3C1, NRIP1, PLA2G1B, RARA, RARB, RARG, RELA, RPS6KA4, RXRA, RXRB, RXRG, SMAD1, SPRY2, TSC1, TSC2.
MAPK1 acts on [catalysis, same complex, shared input] AP2A1, AP2A2, AP2B1, AP2M1, AP2S1, CLTA, CLTC, L1CAM, SH3GL2.
MAPK1 acts on [catalysis, same reaction] NPAS4, NPM1.
MAPK1 acts on [catalysis] ABI1, AIMP1, AIMP2, APAF1, BAIAP2, BRK1, CASP9, CBFB, CUL1, CYCS, CYFIP1, CYFIP2, DARS1, EEF1E1, EPRS1, ESR1, ETS2, FGF1, FGF10, FGF16, FGF17, FGF18, FGF19, FGF20, FGF22, FGF23, FGF3, FGF4, FGF5, FGF6, FGF7, FGF8, FGF9, FGFR1, FGFR2, FGFR3, FGFR4, HIF1A, HSF1, HSP90AA1, HSP90AB1, IARS1, KARS1, KL, KLB, LARS1, MARS1, MITF, NCF1, NCF2, NCF4, NCKAP1, NCKAP1L, PLA2G4A, PPID, PTGES3, QARS1, RAC1, RARS1, RBX1, RPS6KA2, SKP1, SOX10, WASF2, YBX1, ZC3HC1.
MAPK1 acts on and is acted on by [activation, catalysis, expression control] ETS1.
MAPK1 acts on and is acted on by [activation, catalysis, same complex, same reaction, shared input] MAP2K1.
MAPK1 acts on and is acted on by [activation, catalysis, same complex, shared input] MAP2K2.
MAPK1 acts on and is acted on by [activation, catalysis] FGF2.
MAPK1 acts on and is acted on by [activation, expression control, same reaction] JUN.
MAPK1 acts on and is acted on by [activation, same complex, shared input] GRB2, SHC1, SOS1.
MAPK1 acts on and is acted on by [activation] GAB1, HGF, MET, SDC2, SFN, YWHAE, YWHAG, YWHAH, YWHAQ, YWHAZ.
MAPK1 acts on and is acted on by [catalysis, same complex, shared input] MARK3.
MAPK1 acts on and is acted on by [catalysis, same reaction, shared input] MAPK3.
MAPK1 acts on and is acted on by [catalysis, shared input] ARAF.
MAPK1 acts on and is inhibited (-) by [activation, inhibition] CALM3, NOTCH1, SNAI1.
MAPK1 inhibits (-) [inhibition] CASP8, SMAD4.
MAPK1 inhibits (-) and is acted on by [activation, inhibition] DAP3, FADD, TNFRSF10A, TNFSF10.
MAPK1 is acted on by [activation, catalysis, same complex, shared input] JAK1.
MAPK1 is acted on by [activation, catalysis] DUSP6, IFNG, IFNGR1, IFNGR2, JAK2.
MAPK1 is acted on by [activation, expression control] STAT1.
MAPK1 is acted on by [activation, same complex, shared input] IL2, PTPN7, RAP1A.
MAPK1 is acted on by [activation, same reaction] RHOA.
MAPK1 is acted on by [activation, shared input] PTPN11.
MAPK1 is acted on by [activation] ARF6, BSG, CLIP1, CSF2, DUSP1, ERBB4, F11R, GNAI1, GNAI2, GNAI3, GNAO1, GNAZ, IGF1, IGF1R, IL6, IL6R, IL6ST, IQGAP1, IRS1, ITGAV, ITGB3, KIT, KITLG, MAP3K14, MATK, NGF, NRG1, NTRK1, PDPK1, PLD2, PRKCA, PRKCB, PRKCQ, PRKCZ, PTP4A3, S1PR1, S1PR2, S1PR3, S1PR4, SDC1, TGFB1.
MAPK1 is acted on by [catalysis] DUSP4, DUSP5, DUSP7, DUSP9, GH1, GH2, GHR, LYN, PPP2R5D, SNCA.
MAPK1 is acted on by [expression control] BCL3, BCLAF1, CCNT2, CTCF, CTCFL, E2F4, E2F6, EGR1, EP300, FOSL1, GATA2, HDAC2, IRF1, MAFK, MAX, MXI1, MYC, NFE2, NRF1, RAD21, SIRT6, SMARCA4, SMARCB1, SMC3, SP1, SPI1, SRF, TAF1, TAL1, USF1, USF2, XRCC4, ZBTB33, ZBTB7A, ZNF274.
MAPK1 is functionally linked, without direction, to [activation, catalysis, inhibition] SMAD2, SMAD3.
MAPK1 is functionally linked, without direction, to [catalysis, inhibition] DUSP3, ERF.
MAPK1 is functionally linked, without direction, to [predicted, same reaction] CDK4.
MAPK1 is functionally linked, without direction, to [same complex, same reaction, shared input] PEA15.
MAPK1 is functionally linked, without direction, to [same complex, shared input] AGER, AGK, AKAP9, APP, ARRB1, F2R, FAM131B, FYN, GAB2, HMGB1, IER3, IL17RD, IL2RA, IL2RB, IL2RG, JAK3, KIAA1549, LAMTOR2, LAMTOR3, LCK, PAPSS1, PPP2R5B, PPP2R5C, S100A12, S100B, SAA1, SND1, SRC, TRIM24, WDR83, YES1.
MAPK1 is functionally linked, without direction, to [same reaction] AKT1, ARNT2, CHUK, CREBBP, DUT, EIF2AK2, HSPA1B, IFNB1, MAP3K11, MRPL11, NKD1, PDGFB, PDGFRB, PPARA, RB1, XPO1.
MAPK1 is inhibited by (-) [inhibition, same complex, shared input] ARRB2.
MAPK1 is inhibited by (-) [inhibition] ENG, PEBP1, VRK3.